N'-ethyl-2-(hydroxyimino)-N,N-dimethylacetimidamide
organism not stated, Comparative Toxicogenomics Database, MeSH C559866

Interactions in context:
- N'-ethyl-2-(hydroxyimino)-N,N-dimethylacetimidamide inhibits the reaction [cyclohexyl methylphosphonofluoridate results in decreased activity of BCHE protein] (PMID 21438612)
- N'-ethyl-2-(hydroxyimino)-N,N-dimethylacetimidamide inhibits the reaction [Echothiophate Iodide analog results in decreased activity of BCHE protein] (PMID 21438612)
- N'-ethyl-2-(hydroxyimino)-N,N-dimethylacetimidamide inhibits the reaction [Sarin results in decreased activity of BCHE protein] (PMID 21438612)
- N'-ethyl-2-(hydroxyimino)-N,N-dimethylacetimidamide inhibits the reaction [tabun results in decreased activity of BCHE protein] (PMID 21438612)
